Artemisinin biosynthetic pathway
Comparison of phytochemical properties and expressional profiling of artemisinin synthesis-related genes in various Artemisia species. Bita Jamshidi, et al. Heliyon. 2024 Mar 15;10(5). PMC10909637, F1

Artemisinin biosynthetic pathway. Art acid artemisinic acid, ADS amorpha-4, 11-diene synthase, CYP cytochrome P 450 CYP71AV1, DBR2 double bond reductase 2, Aldh1 aldehyde dehydrogenase 1, DXR 1-deoxyxylulouse 5-phosphate reductoisomerase, RED1 dihydroartemisinic aldehyde reductase 1, DXS 1-deoxyxylulose 5- phosphate synthase, FPS farnesyl diphosphate synthase, MEP nonmevalonate pathway, HMGR 3-hydroxy-3-methylglutaryl-CoA reductase, and HMG-CoA 3-hydroxy-3-methylglutaryl-CoA [13]

Possible Homo sapiens genes, matched automatically to the figure's text: HMGA1, FDPS, FES, CTSL, NLN, MATN3, AGRP, ARTN, PPIG, CYP17A1, CYP19A1, CYP20A1, CYP21A2, CYP24A1, CYP39A1, TBXAS1, CYP46A1, CYP51A1, CYP1A1, CYP1A2, CYP1B1, CYP11A1, CYP11B1, CYP11B2, CYP2A13, CYP2A6, CYP2A7, CYP2B6, CYP2C18, CYP2C19, CYP2C8, CYP2C9, CYP2D6, CYP2D7, CYP2E1, CYP2F1, CYP2J2, CYP2R1, CYP2S1, CYP2U1, CYP2W1, CYP26A1, CYP26B1, CYP26C1, CYP27A1, CYP27B1, CYP27C1, CYP3A4, CYP3A43, CYP3A5, CYP3A7, CYP4A11, CYP4A22, CYP4B1, CYP4F11, CYP4F12, CYP4F2, CYP4F22, CYP4F3, CYP4F8, CYP4V2, CYP4X1, CYP4Z1, CYP7A1, CYP7B1, CYP8B1, PTGIS, BAAT, ADARB1, ALDH1A1, ALDH2
